CTP biosynthesis via de novo pathway in Acinetobacter baumannii (strain AB307-0294)

Class: Pyrimidine metabolism

Sub-pathway: CTP from UDP
Step 2 of 2: CTP synthase, gene pyrG (ABBFA_001555), UniProt B7H225, EC 6.3.4.2
  UTP + L-glutamine + ATP + H2O = CTP + L-glutamate + ADP + phosphate + 2 H(+) [RHEA:26426]
  L-glutamine + H2O = L-glutamate + NH4(+) [RHEA:15889]
  UTP + NH4(+) + ATP = CTP + ADP + phosphate + 2 H(+) [RHEA:16597]
  Regulation: Allosterically activated by GTP, when glutamine is the substrate; GTP has no effect on the reaction when ammonia is the substrate. The allosteric effector GTP functions by stabilizing the protein conformation that binds the tetrahedral intermediate(s) formed during glutamine hydrolysis. Inhibited by the product CTP, via allosteric rather than competitive inhibition.
  Evidence for the pathway: by sequence model
